Data on one enzyme class from the literature (BRENDA) (part 3 of 3)
Reaction: O-phospho-L-serine + 2-oxoglutarate = 3-phosphonooxypyruvate + L-glutamate

Temperature optimum:
- release of pyridoxal-5'-phosphate and protein thermal denaturation occur simultaneously at pH 6.0 in contrast to pH 8.5 where denaturation preceds release of cofactors by approximately 3°C; Niallia circulans [Kapetaniou 2006]
- 25 °C (assay at); Bombyx mori, Niallia circulans, Alkalihalobacillus alcalophilus [Haque 2019, Koivulehto 2020]
- 30 °C (assay at); Escherichia coli [Zhang 2019]
- 37 °C (assay at); Homo sapiens [Yang 2018]

pI:
- 4.6 (isoelectric focusing); Niallia circulans, Alkalihalobacillus alcalophilus, Escherichia coli [Koivulehto 2020]
- 5.8 (calculated); Acanthamoeba castellanii [Deng 2015]
- 6.97 (sequence calculation); Bombyx mori [Haque 2019]
- 7 (calculated); Antheraea pernyi [Wang 2013]
- 8.43 (His-tagged recombinant enzyme); Entamoeba histolytica [Ali 2006]

pH stability:
- 2-12 (4°C, purified recombinant enzyme, 24 h, over 80% activity remaining); Bombyx mori [Haque 2019]

Thermal stability:
- 55 °C (apo-enzyme); Entamoeba histolytica [Mishra 2011]
- 58 °C (pH 8.5, Tm: 58.4°C); Niallia circulans [Kapetaniou 2006]
- 67 °C (holo-enzyme); Entamoeba histolytica [Mishra 2011]

Stability:
- Cm values obtained from the denaturation profile for holo-enzyme and apo-; Entamoeba histolytica [Mishra 2011]
- enzyme are 2.8 and 2 M, respectively.; Entamoeba histolytica [Mishra 2011]
- enzyme can be inactivated by dialysis against cysteine; Ovis aries [Hirsch 1967]

Storage:
- -80°C, stored in individual aliquots or stored as pellet concentrated by ammonium sulfate precipitation, stable for at least 3 months; Bos taurus [Lund 1987]
- 4°C, purified recombinant enzyme, pH 2.0-12.0, 24 h, over 80% activity remaining; Bombyx mori [Haque 2019]
- Whereas the fusion protein is stable over several weeks, the cleaved protein shows a clear loss of activity within 2 weeks at 4°C.; Escherichia coli [Drewke 1996]

Crystal structure:
- comparison with enzyme structure from Escherichia coli and Bacillus circulans; Alkalihalobacillus alcalophilus [Dubnovitsky 2005b]
- energy-minimized average simulated model. the enzyme exists as a homodimer and each subunit of the protein is composed of two domains, a large pyridoxal phosphate-binding domain and a C-terminal domain. The enzyme harbors two active sites present at the subunit interface. The indole ring of residue Trp101 stacks with the pyridine ring of pyridoxal 5'-phopsphate at the active site and distance between the two moieties is about 5 A; Entamoeba histolytica [Mishra 2012a]
- hanging-drop vapor diffusion method at 22°C crystal. Structure of phosphoserine aminotransferase is determined at 1.2 and 1.5 A resolution at pH 8.5 and 4.6, respectively; Niallia circulans [Kapetaniou 2006]
- in complex with cofactor pyridoxal 5'-phosphate, to 1.5 A resolution. The enzyme has a fold typical of the aspartate aminotransferase family of pyridoxal phosphate-dependent enzymes. The protein forms a stable symmetrical homodimer which is maintained by extensive interactions, mostly between the large domains of the two subunits. Each active site contains a bound cofactor molecule. The aromatic ring rests above the C-terminal end of the central strand 7 of the seven-stranded beta-sheet in a pocket in which its pyridine N-atom points in towards the interior of the large domain, hydrogen-bonded to the invariant residue Asp176, and its 5'-phosphate and C4 substituent point out into the dimer interface. The phosphate group is adjacent to the N-terminus of helix 3, hydrogen-bonded to the main-chain amide N-atoms of Ala84 and Thr85 and the side chain of Gln199 from one monomer, as well as to Asn251 and Thr252 of the opposing monomer; Mycobacterium tuberculosis [Coulibaly 2012]
- in presence or absence of L-phosphoserine, to resolutions of 1.5 and 1.6 A, respectively. Substrate binding induces local conformational changes. No domain or subunit movements are observed. Residues Arg42 and Arg328 and His41 and His327 form a tight binding site for the phosphate group of L-phosphoserine; Alkalihalobacillus alcalophilus [Battula 2013]
- purified wild-type enzyme and enzyme mutants EhPSAT_DELTA45 and EhPSAT_DELTA4 in complex with cofactor pyridoxal-5'phosphate, hanging drop vapour diffusion method, mixing of protein solution with precipitant solution containing 25-30% PEG 3350 w/v, 100 mM Tris, pH 6.5, 200 mM sodium formate, and 5% glycerol v/v for the wild-type complex, and 25% PEG 2000 MME, and 100 mM potassium thiocyanate for mutant EhPSAT_DELTA45 , and 20% PEG 2000 MME, 100 mM Tris, pH 8.5, and 200 mM TMAO for mutant EhPSAT_DELTA4, all at 16°C and at room temperature, X-ray diffraction structure determination and analysis at 3.0, 1.8, and 2.4 A resolution, respectively, modeling; Entamoeba histolytica [Singh 2019]
- recombinant protein; Alkalihalobacillus alcalophilus [Dubnovitsky 2005a]
- space group P2(1)2(1)2(1); Escherichia coli [Hester 1999]
- three crystal structures of isozyme AtPSAT1 are captured at different stages of the reaction: (i) internal aldimine state with PLP covalently bound to the catalytic K265, (ii) holoenzyme in complex with pyridoxamine-50-phosphate (PMP) after transfer of the amino group from glutamate and (iii) the geminal diamine intermediate state wherein the cofactor is covalently bound to both, K265 and PSer. These snapshots over the course of the reaction present the detailed architecture of AtPSAT1. Purified detagged recombinant enzyme in complex with cofactor PLP or pyridoxamine or product phosphoserine, sitting drop method, mixing of 15 mg/ml protein and 1 mM ligand (PLP, PMP) or 50 mM ligand (PSer) in 25 mM HEPES, pH 7.4, 100 mM KCl, 50 mM NaCl, and 1 mM TCEP with crystallization solution containing 0.2 M lithium sulfate, 17% PEG 3350, and 0.1 M Tris at pH 8.5 for ATPSAT1-PLP, with 0.2 M lithium sulfate, 17% PEG 3350, and 0.1 M Tris at pH 8.5, and 10 mM glutamate for AtPSAT1-PMP, and with 19% PEG 3350 and 0.1 M Tris at pH 8.5 for AtPSAT1-PSer, xadX-ray diffraction structure determination and analysis at 1.57-1.70 A resolution; Arabidopsis thaliana [Sekula 2018]
- to 2.15 A resolution. The active site is in a closed conformation, and pyridoxal 5'-phosphate forms an internal aldimine linkage to Lys 202. Residue Val 340 near the active site might be responsible in closing the active site; Trichomonas vaginalis [Singh 2016]

Cloning:
- 2 forms results from alternative splicing, PSATalpha and PSATbeta, cDNA cloned and expressed in Escherichia coli and in human cell lines, leukaemia Jurkat, colon adenocarcinoma COLO 320DM, heptacellular carcinoma HepG2 and weakly in leukaemia MOLT-3, complementation of Saccharomyces cerevisiae SER-1 deletion mutation; Homo sapiens [Baek 2003]
- cDNA encoding PSAT, single gene mapped on the lower arm of chromosome 4, overexpressed in Escherichia coli AD494 and BL21; Arabidopsis thaliana [Ho 1998]
- cloned and expressed in Escherichia coli; Methanothermobacter thermautotrophicus [Tanaka 1994]
- cloned and expressed in Escherichia coli KL282 and BL21; Spinacia oleracea [Saito 1997]
- cloning of the PSAT gene, expression in Escherichia coli; Niallia circulans [Battchikova 1996]
- coexpression of enzyme mutant SerCR42W/R77W with Escherichia coli pyruvate decarboxylase and alcohol dehydrogenase in Escherichia coli strain BL21(DE3), recombinant expression of His-tagged wild-type and mutant enzymes in Escherichia coli strain BL21(DE3); Escherichia coli [Zhang 2019]
- expression in Escherichia coli; Arabidopsis thaliana, Entamoeba histolytica, Methanosarcina barkeri, Acanthamoeba castellanii [Ali 2006, Metcalf 1996, Deng 2015]
- gene EhPSAT, recombinant expression of His-tagged wild-type and mutant enzymes in Escherichia coli strain BL21(DE3); Entamoeba histolytica [Singh 2019]
- gene PSAT1; Arabidopsis thaliana [Wulfert 2018]
- gene PSAT1, recombinant expression of His6-tagged in Escherichia coli strain BL21 Gold; Arabidopsis thaliana [Sekula 2018]
- gene PSAT2; Arabidopsis thaliana [Wulfert 2018]
- gene serC, recombinant overexpression in Escherichia coli strain AB2829 harbouring pKD501 plasmid; Escherichia coli [Koivulehto 2020]
- gene serC, recombinant overexpression in Escherichia coli strain BL21(DE3); Alkalihalobacillus alcalophilus [Koivulehto 2020]
- gene serC, recombinant overexpression of enzyme mutant K2G in Escherichia coli strain XL-1 Blue; Niallia circulans [Koivulehto 2020]
- overexpressed as His6-tagged protein in Escherichia coli cells; Homo sapiens [Donini 2009]
- quantitative real-time PCR enzyme expression analysis; Homo sapiens [Yang 2018]
- sequence comparisons and phylogenetic analysis, quantitative PCR enzyme expression analysis, recombinant expression of SUMO-His6-tagged enzyme in Escherichia coli by using a cold-shock promotor; Bombyx mori [Haque 2019]

Purification:
- MalE/PdxC(SerC) fusion protein, affinity chromatography on an amylose resin, hydrolyzed in the presence of protease factor Xa; Escherichia coli [Drewke 1996]
- native enzyme from rat brain by ultracentrifugation at 220000 x g, followed by ammonium sulfate fractionation, hydropbobic interaction chromatography, anion exchange chromatography, and hydroxyapatite chromatography; Homo sapiens [Yang 2018]
- recombinant; Niallia circulans [Kapetaniou 2006]
- recombinant enzyme; Arabidopsis thaliana [Ho 1998]
- recombinant enzyme 15.6fold from Escherichia coli strain BL21(DE3) by two different steps of anion exchange chromatography, ultrafiltration, and gel filtration; Alkalihalobacillus alcalophilus [Koivulehto 2020]
- recombinant enzyme mutant K2G 5.5fold from Escherichia coli strain XL-1 Blue by anion exchange chromatography, ultrafiltration, and gel filtration; Niallia circulans [Koivulehto 2020]
- recombinant His-tagged wild-type and mutant enzymes from Escherichia coli strain BL21(DE3) by nickel affinity chromatography; Escherichia coli [Zhang 2019]
- recombinant His-tagged wild-type and mutant enzymes from Escherichia coli strain BL21(DE3) by nickel affinity chromatography and gel filtration. The N-terminal 45 amino acid residues of wild-type EhPSAT protein can be truncated either at the time of purification or in vivo; Entamoeba histolytica [Singh 2019]
- recombinant His6-tagged from Escherichia coli strain BL21 Gold by nickel affinity chromatography, tag cleavage through TEV protease, dialysis, gel filtration and ultrafiltration; Arabidopsis thaliana [Sekula 2018]
- recombinant SUMO-His6-tagged enzyme from Escherichia coli by nickel affinity chromatography and gel filtration, to homogeneity; Bombyx mori [Haque 2019]

Application:
- medicine (PSAT1 represents a target for colorectal cancer therapy); Homo sapiens [Vie 2008]
- medicine (hepatic PSAT1 expression and liver serine levels are reduced in genetically engineered leptin receptor-deficient (db/db) mice and high-fat diet (HFD)-induced diabetic mice. Overexpression of PSAT1 by adenovirus expressing PSAT1 improves insulin signaling and insulin sensitivity in vitro and in vivo under normal conditions. Opposite effects are observed when PSAT1 is knocked down by small hairpin RNA specific for PSAT1. Overexpression of PSAT1 also significantly ameliorates insulin resistance in diabetic mice. PSAT1 inhibits the expression of hepatic tribbles homolog TRB3 in vitro and in vivo. Serine mediates PSAT1 regulation of TRB3 expression and insulin signaling in vitro); Homo sapiens [Yu 2015]
- medicine (isoform PSAT1 expression is elevated in esophageal squamous cell carcinoma tissues compared to normal esophageal tissues. Increased PSAT1 expression is significantly associated with stage of disease, lymph node metastasis, distant metastasis and poor prognosis. In vitro, PSAT1 overexpression promotes esophageal squamous cell carcinoma cell proliferation and matrigel invasion. In vivo, injection of mice with esophageal squamous cell carcinoma cells overexpressing PSAT1 enhances tumor formation. PSAT1 upregulatesthe expression and/or activity of GSK3beta/Snail); Homo sapiens [Liu 2016]
- medicine (promoter hypermethylation and mRNA expression of PSAT1 are indicators of response to tamoxifen-based endocrine therapy in steroid hormone receptorpositive patients with recurrent breast cancer); Homo sapiens [Martens 2005]
- medicine (useful for creating a new concept or target for the diagnosis and therapy of human serine metabolism-related disorders and cancer); Homo sapiens [Baek 2003]
- synthesis (deletion of L-serine dehydratase in combination with overexpression of enzyme, L-serine insensitive 3-phosphoglycerate dehydrogenase, and phosphoserine phosphatase yields up to 86 mM L-serine in the culture medium); Corynebacterium glutamicum [Peters-Wendisch 2005]

Enzyme: EC 2.6.1.52: phosphoserine transaminase.
Names used:
- 3-O-phospho-L-serine:2-oxoglutarate aminotransferase; Escherichia coli [Drewke 1996]
- AspAT; Methanothermobacter thermautotrophicus [Tanaka 1994]
- AtPSAT; Arabidopsis thaliana [Ali 2006]
- AtPSAT1; Arabidopsis thaliana [Sekula 2018]
- BCIR PSAT; Niallia circulans [Kapetaniou 2006]
- bmPSAT; Bombyx mori [Haque 2019]
- EhPSAT; Entamoeba histolytica [Ali 2006, Singh 2019]
- phosphoserine aminotransferase; Homo sapiens, Methanosarcina barkeri, Bombyx mori, Escherichia coli, Arabidopsis thaliana, Entamoeba histolytica [Vie 2008, Metcalf 1996, Haque 2019, Zhang 2019, Yang 2018, Sekula 2018, Singh 2019]
- phosphoserine aminotransferase 1; Arabidopsis thaliana [Sekula 2018]
- phosphoserine aminotransferase1; Arabidopsis thaliana [Wulfert 2018]
- phosphoserine aminotransferase2; Arabidopsis thaliana [Wulfert 2018]
- phosphoserine aminotransferases; Niallia circulans, Alkalihalobacillus alcalophilus, Escherichia coli, Bos taurus, Ovis aries, Tetradesmus obliquus, Glycine max [Koivulehto 2020]
- PSAT; Arabidopsis thaliana, Entamoeba histolytica, Mycobacterium tuberculosis, Acanthamoeba castellanii, Bombyx mori, Niallia circulans, Alkalihalobacillus alcalophilus, Escherichia coli, Bos taurus, Ovis aries, Tetradesmus obliquus, Glycine max [Ali 2006, Coulibaly 2012, Mishra 2011, Deng 2015, Haque 2019, Sekula 2018, Singh 2019, Koivulehto 2020]
- PSAT alpha; Homo sapiens [Baek 2003]
- PSAT beta; Homo sapiens [Baek 2003]
- PSAT-BALC; Alkalihalobacillus alcalophilus [Koivulehto 2020]
- PSAT-BCIRA; Niallia circulans [Koivulehto 2020]
- PSAT-ECOLI; Escherichia coli [Koivulehto 2020]
- PSAT1; Homo sapiens, Arabidopsis thaliana, Bos taurus [Martens 2005, Vie 2008, Donini 2009, Liu 2016, Yang 2018, Wulfert 2018, Sekula 2018, Koivulehto 2020]
- PSAT2; Arabidopsis thaliana [Wulfert 2018]
- PSerAT; Bos taurus [Basurko 1999]
- serC; Corynebacterium glutamicum, Mycobacterium tuberculosis, Methanosarcina barkeri, Alkalihalobacillus alcalophilus, Escherichia coli, Niallia circulans [Peters-Wendisch 2005, Coulibaly 2012, Metcalf 1996, Battula 2013, Zhang 2019, Koivulehto 2020]
- sll1559; Synechocystis sp. [Klemke 2015]

References:
[Hirsch 1967] Hirsch, H.; Greenberg, D.M. Studies on phosphoserine aminotransferase of sheep brain (1967), J. Biol. Chem., 242, 2283-2287.
[Lund 1987] Lund, K.; Merrill, D.K.; Guynn, R.W. Purification and properties of phosphoserine aminotransferase from bovine liver (1987), Arch. Biochem. Biophys., 254, 319-328.
[Tanaka 1994] Tanaka, T.; Yamamoto, S.; Moriya, T.; Taniguchi, M.; Hayashi, H.; Kagamiyama, H.; Oi, S. Aspartate aminotransferase from a thermophilic formate-utilizing methanogen, Methanobacterium thermoformicicum strain SF-4: relation to serine and phosphoserine aminotransferases, but not to the aspartate aminotransferase family (1994), J. Biochem., 115, 309-317.
[Battchikova 1996] Battchikova, N.; Himanen, J.P.; Ahjolahti, M.; Korpela, T. Phosphoserine aminotransferase from Bacillus circulans subsp. alkalophilus: purification, gene cloning and sequencing (1996), Biochim. Biophys. Acta, 1295, 187-194.
[Saito 1997] Saito, K.; Takagi, Y.; Ling, H.C.; Takahashi, H.; Noji, M. Molecular cloning, characterization and expression of cDNA encoding phosphoserine aminotransferase involved in phosphorylated pathway of serine biosynthesis from spinach (1997), Plant Mol. Biol., 33, 359-366.
[Ho 1998] Ho, C.L.; Noji, M.; Saito, M.; Yamazaki, M.; Saito, K. Molecular characterization of plastidic phosphoserine aminotransferase in serine biosynthesis from Arabidopsis (1998), Plant J., 16, 443-452.
[Basurko 1999] Basurko, M.J.; Marche, M.; Darriet, M.; Cassaigne, A. Phosphoserine aminotransferase, the second step-catalyzing enzyme for serine biosynthesis (1999), IUBMB Life, 48, 525-529.
[Hester 1999] Hester, G.; Stark, W.; Moser, M.; Kallen, J.; Markovic-Housley, Z.; Jansonius, J.N. Crystal structure of phosphoserine aminotransferase from Escherichia coli at 2.3 A resolution: comparison of the unligated enzyme and a complex with alpha-methyl-l-glutamate (1999), J. Mol. Biol., 286, 829-850.
[Baek 2003] Baek, J.Y.; Jun do, Y.; Taub, D.; Kim, Y.H. Characterization of human phosphoserine aminotransferase involved in the phosphorylated pathway of L-serine biosynthesis (2003), Biochem. J., 373, 191-200.
[Peters-Wendisch 2005] Peters-Wendisch, P.; Stolz, M.; Etterich, H.; Kennerknecht, N.; Sahm, H.; Eggeling, L. Metabolic engineering of Corynebacterium glutamicum for L-serine production (2005), Appl. Environ. Microbiol., 71, 7139-7144.
[Dubnovitsky 2005a] Dubnovitsky, A.P.; Ravelli, R.B.; Popov, A.N.; Papageorgiou, A.C. Strain relief at the active site of phosphoserine aminotransferase induced by radiation damage (2005), Protein Sci., 14, 1498-1507.
[Dubnovitsky 2005b] Dubnovitsky, A.P.; Kapetaniou, E.G.; Papageorgiou, A.C. Enzyme adaptation to alkaline pH: atomic resolution (1.08 A) structure of phosphoserine aminotransferase from Bacillus alcalophilus (2005), Protein Sci., 14, 97-110.
[Martens 2005] Martens, J.W.; Nimmrich, I.; Koenig, T.; Look, M.P.; Harbeck, N.; Model, F.; Kluth, A.; Bolt-de Vries, J.; Sieuwerts, A.M.; Portengen, H.; Meijer-Van Gelder, M.E.; Piepenbrock, C.; Olek, A.; Hoefler, H.; Kiechle, M.; Klijn, J.G.; Schmitt, M.; Maier, S.; Foekens, J.A. Association of DNA methylation of phosphoserine aminotransferase with response to endocrine therapy in patients with recurrent breast cancer (2005), Cancer Res., 65, 4101-4107.
[Ali 2006] Ali, V.; Nozaki, T. Biochemical and functional characterization of phosphoserine aminotransferase from Entamoeba histolytica, which possesses both phosphorylated and non-phosphorylated serine metabolic pathways (2006), Mol. Biochem. Parasitol., 145, 71-83.
[Kapetaniou 2006] Kapetaniou, E.G.; Thanassoulas, A.; Dubnovitsky, A.P.; Nounesis, G.; Papageorgiou, A.C. Effect of pH on the structure and stability of Bacillus circulans ssp. alkalophilus phosphoserine aminotransferase: thermodynamic and crystallographic studies (2006), Proteins, 63, 742-753.
[Vie 2008] Vie, N.; Copois, V.; Bascoul-Mollevi, C.; Denis, V.; Bec, N.; Robert, B.; Fraslon, C.; Conseiller, E.; Molina, F.; Larroque, C.; Martineau, P.; Del Rio, M.; Gongora, C. Overexpression of phosphoserine aminotransferase PSAT1 stimulates cell growth and increases chemoresistance of colon cancer cells (2008), Mol. Cancer, 7, 14.
[Coulibaly 2012] Coulibaly, F.; Lassalle, E.; Baker, H.M.; Baker, E.N. Structure of phosphoserine aminotransferase from Mycobacterium tuberculosis (2012), Acta Crystallogr. Sect. D, 68, 553-563.
[Mishra 2012a] Mishra, V.; Kumar, A.; Ali, V.; Nozaki, T.; Zhang, K.Y.; Bhakuni, V. Role of conserved active site tryptophan-101 in functional activity and stability of phosphoserine aminotransferase from an enteric human parasite (2012), Amino Acids, 43, 483-491.
[Mishra 2011] Mishra, V.; Ali, V.; Nozaki, T.; Bhakuni, V. Biophysical characterization of Entamoeba histolytica phosphoserine aminotransferase (EhPSAT): role of cofactor and domains in stability and subunit assembly (2011), Eur. Biophys. J., 40, 599-610.
[Drewke 1996] Drewke, C., Klein, M.; Clade, D.; Arenz, A.; Muller, R.; Leistner, E. 4-O-phosphoryl-L-threonine, a substrate of the pdxC(serC) gene product involved in vitamin B6 biosynthesis (1996), FEBS Lett., 390, 179-82.
[Metcalf 1996] Metcalf, W.W.; Zhang, J.K.; Shi, X.; Wolfe, R.S. Molecular, genetic, and biochemical characterization of the serC gene of Methanosarcina barkeri Fusaro (1996), J. Bacteriol., 178, 5797-5802.
[Donini 2009] Donini, S.; Ferrari, M.; Fedeli, C.; Faini, M.; Lamberto, I.; Marletta, A.S.; Mellini, L.; Panini, M.; Percudani, R.; Pollegioni, L.; Caldinelli, L.; Petrucco, S.; Peracchi, A. Recombinant production of eight human cytosolic aminotransferases and assessment of their potential involvement in glyoxylate metabolism (2009), Biochem. J., 422, 265-272.
[Battula 2013] Battula, P.; Dubnovitsky, A.P.; Papageorgiou, A.C. Structural basis of L-phosphoserine binding to Bacillus alcalophilus phosphoserine aminotransferase (2013), Acta Crystallogr. Sect. D, 69, 804-811.
[Wang 2013] Wang, Z.; Jiang, Y.; Sun, Y.; Li, Q.; Li, Y.; Du, Z.; Liu, Y.; Qin, L. Molecular characterization of a phosphoserine aminotransferase gene in Antheraea pernyi and assessment of its value for phylogenetic inference (2013), Biochem. Syst. Ecol., 48, 293-300.
[Singh 2016] Singh, R.K.; Mazumder, M.; Sharma, B.; Gourinath, S. Structural investigation and inhibitory response of halide on phosphoserine aminotransferase from Trichomonas vaginalis (2016), Biochim. Biophys. Acta, 1860, 1508-1518.
[Liu 2016] Liu, B.; Jia, Y.; Cao, Y.; Wu, S.; Jiang, H.; Sun, X.; Ma, J.; Yin, X.; Mao, A.; Shang, M. Overexpression of phosphoserine aminotransferase 1 (PSAT1) predicts poor prognosis and associates with tumor progression in human esophageal squamous cell carcinoma (2016), Cell. Physiol. Biochem., 39, 395-406.
[Yu 2015] Yu, J.; Xiao, F.; Guo, Y.; Deng, J.; Liu, B.; Zhang, Q.; Li, K.; Wang, C.; Chen, S.; Guo, F. Hepatic phosphoserine aminotransferase 1 regulates insulin sensitivity in mice via Tribbles Homolog 3 (2015), Diabetes, 64, 1591-1602.
[Klemke 2015] Klemke, F.; Baier, A.; Knoop, H.; Kern, R.; Jablonsky, J.; Beyer, G.; Volkmer, T.; Steuer, R.; Lockau, W.; Hagemann, M. Identification of the light-independent phosphoserine pathway as an additional source of serine in the cyanobacterium Synechocystis sp. PCC 6803 (2015), Microbiology, 161, 1050-1060.
[Deng 2015] Deng, Y.; Wu, D.; Tachibana, H.; Cheng, X. Molecular cloning and expression of phosphoglycerate dehydrogenase and phosphoserine aminotransferase in the serine biosynthetic pathway from Acanthamoeba castellanii (2015), Parasitol. Res., 114, 1387-1395.
[Haque 2019] Haque, M.R.; Hirowatari, A.; Koyanagi, A.; Ichinose, T.; Abiru, M.; Mohri, S.; Furuya, S.; Yamamoto, K. Molecular characterization and expression analysis of a phosphoserine aminotransferase involving L-serine synthesis from silkworm, Bombyx mori (2019), Arch. Insect Biochem. Physiol., 101, e21553 .
[Zhang 2019] Zhang, Y.; Ma, C.; Dischert, W.; Soucaille, P.; Zeng, A.P. Engineering of phosphoserine aminotransferase increases the conversion of L-homoserine to 4-hydroxy-2-ketobutyrate in a glycerol-independent pathway of 1,3-propanediol production from glucose (2019), Biotechnol. J., 14, e1900003 .
[Yang 2018] Yang, C.; Stampouloglou, E.; Kingston, N.; Zhang, L.; Monti, S.; Varelas, X. Glutamine-utilizing transaminases are a metabolic vulnerability of TAZ/YAP-activated cancer cells (2018), EMBO Rep., 19, e43577 .
[Wulfert 2018] Wulfert, S.; Krueger, S. Phosphoserine aminotransferase1 is part of the phosphorylated pathways for serine biosynthesis and essential for light and sugar-dependent growth promotion (2018), Front. Plant Sci., 871, 1712 .
[Sekula 2018] Sekula, B.; Ruszkowski, M.; Dauter, Z. Structural analysis of phosphoserine aminotransferase (isoform 1) from Arabidopsis thaliana - the enzyme involved in the phosphorylated pathway of serine biosynthesis (2018), Front. Plant Sci., 9, 876 .
[Singh 2019] Singh, R.K.; Tomar, P.; Dharavath, S.; Kumar, S.; Gourinath, S. N-terminal residues are crucial for quaternary structure and active site conformation for the phosphoserine aminotransferase from enteric human parasite E. histolytica (2019), Int. J. Biol. Macromol., 132, 1012-1023 .
[Koivulehto 2020] Koivulehto, M.; Battchikova, N.; Korpela, S.; Khalikova, E.; Zavialov, A.; Korpela, T. Comparison of kinetic and enzymatic properties of intracellular phosphoserine aminotransferases from alkaliphilic and neutralophilic bacteria (2020), Open Chem., 18, 149-164 .